aspartyl-phenylalanine
Homo sapiens, Comparative Toxicogenomics Database, MeSH C045207

Effects on cell and tissue processes:
- [[Polystyrenes results in increased abundance of Microplastics] which affects metabolic process] which results in increased abundance of aspartyl-phenylalanine, in Liver, Epithelial Cells, Cell Line, Transformed (PMID 38065500)
